MNXR131626: nucleoside deoxyribosyltransferase

Reaction: adenine (MNXM168) + 2'-deoxyguanosine (MNXM647) = 2'-deoxyadenosine (MNXM625) + guanine (MNXM733114)
Mass and charge balanced.
Compounds:
- adenine (MNXM168; chebi:16708), C5H5N5, charge 0, SMILES NC1=C2N=CNC2=NC=N1
- 2'-deoxyguanosine (MNXM647; chebi:17172), C10H13N5O4, charge 0, SMILES NC1=NC2=C(N=CN2[C@H]2C[C@H](O)[C@@H](CO)O2)C(=O)N1
- 2'-deoxyadenosine (MNXM625; chebi:17256), C10H13N5O3, charge 0, SMILES NC1=NC=NC2=C1N=CN2[C@H]1C[C@H](O)[C@@H](CO)O1
- guanine (MNXM733114; chebi:16235), C5H5N5O, charge 0, SMILES NC1=NC2=C(N=CN2)C(=O)N1
EC numbers: 2.4.2.6 (nucleoside deoxyribosyltransferase)

The same reaction in each source database:
- SABIO-RK 12950: Adenine + Deoxyguanosine = Guanine + Deoxyadenosine
